ZDB-PUB-180616-10
Organism: Danio rerio
Type: Gene Ontology causal activity model

Activities:
1. activity of ephb4a [PMID 29905864]
   is causally upstream of or within lymph vessel development [PMID 29905864]

Gene products: ephb4a